6-methylsalicylic acid decarboxylase atA (gene ATA, UniProt Q0CJ62, HMDBP14452); also called FAD-dependent monooxygenase atA, Terreic acid biosynthesis cluster protein A

Organism: Aspergillus terreus NIH2624
EC: 1.14.99.-
Specific function: 6-methylsalicylic acid decarboxylase; part of the gene cluster that mediates the biosynthesis of terreic acid, a quinone epoxide inhibitor of Bruton's tyrosine kinase (PubMed:24534845, PubMed:25265334). The first step of the pathway is the synthesis of 6-methylsalicylic acid (6-MSA) by the 6-methylsalicylic acid synthase atX (PubMed:9003280, PubMed:9438344, PubMed:25265334). In the biosynthesis of 6-MSA, atX utilizes one acetyl-CoA and three malonyl-CoAs as its substrates and catalyzes a series of programmed reactions including Claisen condensation, dehydration, reduction, and cyclization to yield 6-MSA (PubMed:9003280, PubMed:9438344, PubMed:25265334). The 6-methylsalicylic acid decarboxylase atA then catalyzes the decarboxylative hydroxylation of 6-MSA to 3-methylcatechol (PubMed:25265334). The next step is the conversion of 3-methylcatechol to terremutin via several oxidation steps involving the cytochrome P450 monooxygenase atE and probably also the cytochrome P450 monooxygenase atG (PubMed:25265334). Lastly, atC is required for the oxidation of terremutin to terreic acid (PubMed:25265334). No function could be assigned to atD yet, although it is involved in the biosynthesis of terreic acid (PubMed:25265334).
Domains: FAD_binding_3 (PF01494)

Associated metabolites
Terreic acid

Gene Ontology
Cellular component: integral to membrane
Molecular function: monooxygenase activity; FAD binding

References
PMID 9003280, PMID 9438344, PMID 10051623, PMID 24534845, PMID 25265334, PMID 23686727